Pathway figure: Canonical and non-canonical pro-fibrotic pathways of transforming growth factor B (TGFB) and Wnt and the pro-fibrotic interleukin 11 (IL-11) pathway
Paper: Exosomes: From Potential Culprits to New Therapeutic Promise in the Setting of Cardiac Fibrosis. Roman Tikhomirov, et al. Cells. 2020 Mar;9(3):592. PMC7140485, Figure 1
Possible Homo sapiens genes, matched automatically to the figure's text: IL11, GRB2, NIN

Caption: The canonical and non-canonical pro-fibrotic pathways of transforming growth factor β (TGFβ) and Wnt and the pro-fibrotic interleukin 11 (IL-11) pathway. (A) Canonical TGFβ pathway: TGFβ binds to the type I/II TGFβ receptor. The Smad2/3 complex is then phosphorylated, at this point the pathway can be inhibited by Smad6/7. In the cytoplasm Smad2/3 binds Smad4 and the whole complex transfers to the nucleus, where it binds to GAGAC motifs, promoting gene expression. (B) Non-canonical TGFβ pathway: TGFβ binds the TGFβ receptor type I/II, resulting in tyrosine residues and Shc (Src homology 2 domain containing) transforming protein phosphorylation. This promotes the binding of Grb2 (Growth factor receptor-bound protein 2) and Sos (son of sevenless). This complex can activate Ras, launching the MAPK cascade and further gene regulation. (C) Wnt canonical pathway: Wnt (wingless-related integration site) binds transmembrane protein frizzled (Fz). Fz bound WNT can then bind LPR5/6 protein (low-density-lipoprotein-related protein) which undergoes phosphorylation of its tail by GSK3 and CK1 proteins. Following this, low-density-lipoprotein receptor-related protein (LRP) interacts with Disheveld (DVL), Axin, and GSK3 via Pro-Pro-Pro-(Ser/Tyr)-Pro repeats. This complex is responsible for β-catenin attenuation. (D) Wnt non-canonical pathway: Wnt binds transmembrane protein Fz at the site of a membrane invagination. The complex then becomes part of the membrane of an early endosome. LPR5/6 is phosphorylated at its tail by GSK3 and CK1 proteins. Following this, LRP interacts with DVL, Axin, and GSK3 via Pro-Pro-Pro-(Ser/Tyr)-Pro repeats. The membrane of the early endosome can form a second invagination, eventually leading to the whole complex being locked down inside a multivesicular body. (E) The IL-11 signaling pathway activates the MAPK cascade, promoting gene regulation [,,].
